PSME3 (proteasome (prosome, macropain) activator subunit 3 (PA28 gamma; Ki))
Signalling relations curated in SPIKE. Organism: Homo sapiens.

Member of: 26S proteosome (complex)
Downstream: PSME3 inhibits (-) CDKN2A by physical interaction. both of p16 9CDKN2A) and p19 (ARF) !!

Leading to its proteasomal degradation [Pollice 2008, PMID 18805416]
Downstream: PSME3 inhibits (-) CDKN1A [Pollice 2008, PMID 18805416]
Downstream: PSME3 inhibits (-) NCOA3. Leading to proteomosomal degredation without ubiquitination [Pollice 2008, PMID 18805416]
Interacts with: DTNBP1 (Y2H) [PMID 17145710]; FTSJ1 (Y2H) [PMID 17145710]; ITPKB (IP) [PMID 16189514, 16713569]; NUDT18 (Y2H) [PMID 16189514, 17145710]; EIF1B (Y2H) [PMID 17145710]; ATN1 (IP) [PMID 16713569]; COIL (IP) [PMID 16713569]; IKBKE (Y2H) [PMID 17145710]; MCC (Y2H) [PMID 17145710, 17353931]; TIMP2 (Y2H) [PMID 17145710]; TP53 (IP) [PMID 18309296]; NFKBIE (Y2H) [PMID 17145710]; HLA-C (Y2H) [PMID 17145710]; WDR25 (Y2H) [PMID 16189514]; PSME3 (Y2H) [PMID 16169070]; PSME3 (Y2H) [PMID 16169070]; BBS2 (IP) [PMID 16189514, 16713569]; MDM2 (IP) [PMID 18309296]; SERF2 (IP) [PMID 16713569]; HLA-B (Y2H) [PMID 17145710]; RNPS1 (Y2H) [PMID 17145710, 17353931]; ZCCHC10 (IP) [PMID 16189514, 16713569]; ATG5 (Y2H) [PMID 17145710]; HYPK (Y2H) [PMID 16189514]; CSH1 (Y2H) [PMID 17145710]
Interacts with: HSPA5 (IP) [PMID 16169070, 16713569]; PDCD10 (IP) [PMID 16713569]; FXR2 (IP) [PMID 16189514, 16713569]; ADAP1 (IP) [PMID 16169070, 16713569]; NCOA3 (Y2H) [PMID 17145710]; ATP5F1B (IP) [PMID 16169070, 16713569]; EPB41 (Y2H) [PMID 17145710]; KANSL1 (Y2H) [PMID 16189514]